# angiopoietin-like 7 (ANGPTL6)
Organism: Homo sapiens

Receptors in cell-cell communication lists:
1. TEK (Angiopoietin-1 receptor): listed by Kirouac 2010